Organism: Gluconobacter oxydans (strain 621H) (Gluconobacter suboxydans)

Sub-pathway: L-glutamate 5-semialdehyde from L-glutamate
Step 1 of 2: Glutamate 5-kinase, gene proB (GOX0142), UniProt Q5FUL1, EC 2.7.2.11
  L-glutamate + ATP = L-glutamyl 5-phosphate + ADP [RHEA:14877]
  Location: Cytoplasm
  Evidence for the pathway: by sequence model
Step 2 of 2: Gamma-glutamyl phosphate reductase, gene proA (GOX1147), UniProt Q5FRT2, EC 1.2.1.41
  L-glutamate 5-semialdehyde + phosphate + NADP(+) = L-glutamyl 5-phosphate + NADPH + H(+) [RHEA:19541]
  Location: Cytoplasm
  Evidence for the pathway: by sequence model

Pathway: L-proline biosynthesis (amino-acid biosynthesis) in Gluconobacter oxydans (strain 621H) (Gluconobacter suboxydans).
